4'-O-Demethylrebeccamycin (cpd20948) in ModelSEED biochemistry

formula C26H19Cl2N3O7, charge 0, mass 555.0; SMILES O=C1NC(=O)c2c1c1c3cccc(Cl)c3[nH]c1c1c2c2cccc(Cl)c2n1[C@@H]1O[C@H](CO)[C@@H](O)[C@H](O)[C@H]1O; InChIKey NNPBOGAWNUIKAO-RJZBGXQMSA-N

Synonyms: 1,11-dichloro-12-(beta-D-glucopyranosyl)-12,13-dihydro-5H-indolo[2,3-a]pyrrolo[3,4-c]carbazole-5,7(6H)-dione; 4'-demethylrebeccamycin

KEGG C19700; MetaCyc CPD-11756; ChEBI 595389

Formed in:
- D-Glucose + Dichloroarcyriaflavin A <=> H2O + 4'-O-Demethylrebeccamycin (rxn46459, EC 4.3.3.5)
Consumed in:
- H2O + 4'-O-Demethylrebeccamycin <=> beta-D-Glucose + Dichloroarcyriaflavin A (rxn16412, EC 4.3.3.5)
- S-Adenosyl-L-methionine + 4'-O-Demethylrebeccamycin <=> S-Adenosyl-homocysteine + H+ + Rebeccamycin (rxn16413, EC 2.1.1.164)